Starch Oligomer degradation pathway (EAWAG Biocatalysis/Biodegradation Database)

Starch is a polymer of glucose in which the monomers are connected via an alpha-1,4 glucosidic bond. Plants make starch to store glucose, as it can be broken down again to glucose when carbon and energy are needed. For this purpose, animals and fungi make glycogen, an alpha-glucan polymer more highly cross-linked than starch. The starch oligomer maltotriose, which is a glucose trimer connected via alpha-1,4-linkages, serves as a model for starch (or glycogen) degradation.
The two most common ways of cleaving alpha-1,4-glucosidic bonds involve glycoside hydrolases or Type-1 polysaccharide lyases (for example, pectate lyase). The third known way to cleave alpha-1,4-glucosidic bonds is found in the Anhydrofructose pathway (Yu et al., 2008), in which the glucosidic bonds in starch (or glycogen) oligomers are cleaved by alpha-1,4-glucan lyase, a Type-2 polysaccharide lyase. From the nonreducing polymer end, alpha-1,4-glucan lyase releases 1,5-anhydro-D-fructose, a central intermediate from which microorganisms can make a variety of end products (Yu et al., 1999).
In bacteria, the 1,5-anhydro-D-fructose intermediate is converted to 1,4-anhydro-D-glucitol (Shiga et al., 1999), or 1,4-anhydro-D-mannitol (Kuhn et al., 2006). The 1,4-anhydro-D-glucitol undergoes phosphorylation to 1,4-anhydro-glucitol-6-phosphate and then dehydrogenation to 1,4-anhydro-fructose-6-phosphate. The 1,4-anhydro-D-mannitol is monooxygenated to make D-mannose, which can enter intermediary metabolism.
Organisms known to start this pathway: Escherichia coli C600.

Reactions in order from the starting compound:
1. alpha-1,4-glucan lyase (EC 4.2.2.13): Maltotriose => 1,5-Anhydro-D-fructose + Maltose; reference: Yu S, Christensen TM, Kragh KM, Bojsen K, Marcussen J. Biochim Biophys Acta (1997) 1339(2): 311-20.
2. 1,5-anhydro-D-fructose reductase (EC 1.1.1.263): 1,5-Anhydro-D-fructose + NADPH + H+ => 1,5-Anhydro-D-glucitol + NADP+; rule bt0002: secondary Alcohol to Ketone; reference: Kuhn A, Yu S, Giffhorn F. Appl Environ Microbiol (2006) 72(2): 1248-57.
3. 1,5-anhydro-D-fructose reductase II (EC 1.1.1.292): 1,5-Anhydro-D-fructose + NADPH + H+ => 1,5-Anhydro-D-mannitol + NADP+; rule bt0002: secondary Alcohol to Ketone; reference: Kuhn A, Yu S, Giffhorn F. Appl Environ Microbiol (2006) 72(2): 1248-57.
4. alpha-1,4-glucan lyase (EC 4.2.2.13): Maltose => 1,5-Anhydro-D-fructose + D-Glucose; reference: Yu S, Christensen TM, Kragh KM, Bojsen K, Marcussen J. Biochim Biophys Acta (1997) 1339(2): 311-20.
5. hexokinase (EC 2.7.1.1): 1,5-Anhydro-D-glucitol + ATP => 1,5-Anhydro-D-glucitol-6-phosphate + ADP + H+; rule bt0361: aliphatic Phosphoester to Alcohol; reference: Shiga Y, Kametani S, Mizuno H, Akanuma H. J Biochem (1996) 119(1): 173-9.
6. 1,5-anhydro-D-mannitol monooxygenase (EC 1.14.-.-): 1,5-Anhydro-D-mannitol + O2 + 2e- + 2H+ => D-Mannose + H2O; rule bt0242: secondary Aliphatic to secondary Alcohol; reference: Kuhn A, Yu S, Giffhorn F. Appl Environ Microbiol (2006) 72(2): 1248-57.
7. 1,5-anhydro-D-glucitol-6-phosphate dehydrogenase (EC 1.1.1.-): 1,5-Anhydro-D-glucitol-6-phosphate + NADP+ => 1,5-Anhydro-D-fructose-6-phosphate + NADPH + H+; rule bt0002: secondary Alcohol to Ketone; reference: Yu S. IUBMB Life (2008) 60(12): 798-809.

Text map:
         Maltotriose
      Escherichia coli C600
Trichodesmium erythraeum IMS101
          many fungi
              |
              |
              | alpha-1,4-glucan lyase
              |
              |
              v
           Maltose  +  1,5-Anhydro-D-fructose
              |
              |
              |
              | alpha-1,4-glucan lyase
              |
              |
              v
    1,5-Anhydro-D-fructose  +  Glucose --------> Intermediary Metabolism (KEGG)
              |
              | fungi
              +-------------------------> to the fungal 1,5-Anhydro-D-fructose pathway
              |
              | bacteria
              +-------------------------+
              |                         |
 1,5-anhydro- |                         | 1,5-anhydro-
   D-fructose |                         | D-fructose
    reductase |                         | reductase II
              |                         |
              v                         v
         1,5-Anhydro-             1,5-Anhydro-
          D-glucitol               D-mannitol
              |                         |
              |                         | 1,5-anhydro-
   hexokinase |                         | D-mannitol
              |                         | monooxygenase
              |                         |
              v                         v
    1,5-Anhydro-D-glucitol          D-Mannose
         6-phosphate                    |
              |                         |
 1,5-anhydro- |                         |
  D-glucitol- |                         |
  6-phosphate |                         |
dehydrogenase |                         v
              |                    Intermediary
              v                     Metabolism
   1,5-Anhydro-D-fructose             (KEGG)
        6-phosphate